Tle4 (MGI:MGI:104633)
Organism: Mus musculus
Type: Gene Ontology causal activity model

Annotated activities:
- Tle4 has chromatin binding; input Gnrh1; occurs in CNS neuron (sensu Vertebrata); occurs in hypothalamus [PMID 16002402]
- Tle4 acts causally upstream of or within Wnt signaling pathway [PMID 15105370]
- Tle4 acts causally upstream of or within negative regulation of transcription by RNA polymerase II (occurs in CNS neuron (sensu Vertebrata); occurs in hypothalamus; input Gnrh1) [PMID 16002402]
- Tle4 acts causally upstream of or within cellular response to leukemia inhibitory factor [PMID 20439489]
- Tle4 acts causally upstream of or within negative regulation of DNA-templated transcription [PMID 12050133]
- Tle4 has protein binding; input Msx1 [PMID 16002402]
- Tle4 has protein binding; input Lef1 [PMID 15729346]
- Tle4 has protein binding; input Pou2f1 [PMID 16002402]
- Tle4 has protein binding; input Six3 [PMID 12050133]
- Tle4 has protein binding; input Otx2 [PMID 15105370]
- Tle4 has protein binding; input Otx1 [PMID 15105370]
- Tle4 has protein binding; input Pax3 [PMID 15729346]
- Tle4 has protein binding; input Six6 [PMID 12050133]
- Tle4 has transcription corepressor activity [PMID 12050133]
- Tle4 has transcription corepressor activity; input Gnrh1; occurs in CNS neuron (sensu Vertebrata); occurs in hypothalamus [PMID 16002402]
Other statements:
- CNS neuron (sensu Vertebrata)
- Tle4 (located in nucleus) [PMID 15105370]
- transcription corepressor activity (occurs in hypothalamus) [PMID 16002402]